Protein lipoylation via endogenous pathway in Nostoc punctiforme (strain ATCC 29133 / PCC 73102)

Class: Protein modification

Sub-pathway: protein N(6)-(lipoyl)lysine from octanoyl-[acyl-carrier-protein]
Step 1 of 2: Octanoyltransferase, gene lipB (Npun_F2874), UniProt B2IVM2, EC 2.3.1.181
  octanoyl-[ACP] + L-lysyl-[protein] = N(6)-octanoyl-L-lysyl-[protein] + holo-[ACP] + H(+) [RHEA:17665]
  Location: Cytoplasm
  Evidence for the pathway: by sequence model
